Organism: Homo sapiens
Source: Ramilowski location, location

Members (972):
1. ABI1, ABI2, ABL1, ABL2, ABLIM1, ABRA, ACTA1, ACTA2, ACTB, ACTBL2, ACTC1, ACTG1, ACTG2, ACTL7A, ACTL7B, ACTL8, ACTL9, ACTN1, ACTR10, ACTR1A, ACTR1B, ACTR2, ACTR3, ACTR3B, ACTR6, ACTRT1, ACTRT2, ACTRT3, ADCY10, ADD1, ADD2, ADD3, AFAP1, AHI1, AIF1, AIF1L, AJUBA, AKAP11, AKAP12, AKAP9, ALMS1, AMPH, ANK1, ANK2, ANK3, ANKRA2, ANLN, ANXA11, APBB1IP, APC
2. APC2, APPBP2, ARAP3, ARC, ARFGEF2, ARHGAP21, ARHGAP24, ARHGAP26, ARHGEF2, ARL2, ARL2BP, ARL3, ARL6, ARL8B, ARPC1A, ARPC1B, ARPC2, ARPC3, ARPC4, ARPC5, ARPC5L, ASPM, ATF4, ATXN7, AUNIP, AURKA, AURKB, AURKC, AVIL, B9D1, B9D2, BAIAP2, BAIAP2L1, BBS4, BBS5, BBS9, BCL2L1, BFSP1, BFSP2, BICD2, BICDL1, BIN3, BIRC5, BIRC6, BLOC1S2, BOD1, BRK1, BRSK1, BRSK2, BSN
3. BUB1B, C10orf90, CABP1, CABYR, CALCOCO2, CALD1, CALM1, CALM2, CALM3, CAMK2B, CAMSAP1, CAMSAP2, CAMSAP3, CAPN6, CAPZA1, CAPZB, CASS4, CC2D1A, CC2D2A, CCDC28B, CCDC39, CCDC6, CCDC85B, CCDC92, CCIN, CCNB1, CCNF, CCP110, CCSAP, CCT4, CCT5, CCT8, CD2AP, CDC14A, CDC16, CDC20, CDC25B, CDC42, CDC42EP1, CDC42EP2, CDC42EP3, CDC42EP4, CDC42EP5, CDC42SE1, CDC42SE2, CDCA8, CDK1, CDK2, CDK5RAP2, CENPE
4. CENPF, CENPV, CEP104, CEP112, CEP120, CEP128, CEP131, CEP135, CEP152, CEP162, CEP164, CEP170, CEP170B, CEP19, CEP192, CEP20, CEP250, CEP290, CEP295, CEP350, CEP41, CEP43, CEP44, CEP55, CEP57, CEP57L1, CEP63, CEP68, CEP70, CEP72, CEP76, CEP78, CEP83, CEP85, CEP85L, CEP89, CEP95, CEP97, CETN1, CETN2, CETN3, CFL1, CFL2, CHAMP1, CHD3, CHD4, CHEK1, CHP1, CIAO2B, CIR1
5. CKAP2, CKAP4, CKAP5, CLASP1, CLASP2, CLIC4, CLIC5, CLIP1, CLIP2, CLNS1A, CNTLN, CNTRL, CNTROB, COBL, CORO1A, CORO1B, CORO2B, COTL1, CPAP, CPLANE2, CRMP1, CROCC, CSNK1A1, CSNK1D, CSPP1, CSRP3, CTDP1, CTNNA1, CTNNA2, CTNNA3, CTNNAL1, CTNNB1, CTTN, CTTNBP2NL, CYLC1, CYLC2, CYLD, CYS1, DAG1, DAPK1, DAPK3, DBNL, DCAF12, DCLK2, DCLRE1B, DCTN1, DCTN2, DCTN3, DCTN4, DCTN5
6. DCTN6, DENND2A, DGKQ, DIAPH1, DISC1, DLGAP5, DMD, DMTN, DNAAF1, DNAH1, DNAH10, DNAH11, DNAH12, DNAH14, DNAH17, DNAH2, DNAH3, DNAH5, DNAH6, DNAH7, DNAH8, DNAH9, DNAI1, DNAI2, DNAJC7, DNAL4, DNM1, DNM2, DNM3, DNMBP, DOCK2, DRC1, DRP2, DSP, DST, DTL, DYNC1H1, DYNC1I1, DYNC1I2, DYNC1LI1, DYNC1LI2, DYNC2H1, DYNC2LI1, DYNLL1, DYNLL2, DYNLRB1, DYNLRB2, DYNLT1, DYNLT2, DYNLT3
7. ECPAS, ECT2, EML1, EML2, EML3, EML4, EML5, EML6, ENAH, ENC1, EPB41, EPB41L1, EPB41L2, EPB41L3, EPB41L4A, EPB41L4B, EPB42, EPPK1, ERC2, ERCC2, ERCC6L2, ERMN, ESPN, EVC, EVC2, EVI5, EVL, EVPL, EZR, FAAH, FAM110A, FAM110B, FAM110C, FAM161A, FAM83D, FBF1, FBLIM1, FBXL7, FBXO5, FER, FERMT1, FERMT2, FES, FEZ1, FGD1, FGD2, FGD3, FGD4, FGD5, FGD6
8. FGR, FHOD1, FHOD3, FKBP4, FLII, FLNA, FLNB, FLNC, FMN2, FNBP1, FNBP1L, FRMD4A, FRMD4B, FRY, FSCN1, FSCN2, FSCN3, FSD1, FTCD, FUZ, GABARAP, GABARAPL1, GAN, GAPDH, GAS2, GAS2L1, GAS2L2, GAS2L3, GAS8, GDPD2, GNAI1, GNAI2, GNAI3, GPHN, GSN, GTSE1, HASPIN, HAUS1, HAUS2, HAUS3, HAUS4, HAUS5, HAUS6, HAUS7, HAUS8, HCK, HEPACAM2, HERC2, HOOK1, HOOK2
9. HOOK3, HSPB1, IFT122, IFT140, IFT20, IFT43, IFT46, IFT57, IFT80, IFT88, INCENP, INPP5E, INPPL1, INVS, IPP, IQCB1, ITGB1BP1, IVNS1ABP, JAKMIP1, JMY, JTB, JUP, KALRN, KATNA1, KATNAL1, KATNAL2, KATNB1, KAZN, KBTBD8, KIAA0586, KIF11, KIF12, KIF13A, KIF13B, KIF14, KIF15, KIF16B, KIF17, KIF18A, KIF18B, KIF19, KIF1A, KIF1B, KIF1C, KIF20A, KIF20B, KIF21A, KIF21B, KIF22, KIF23
10. KIF24, KIF25, KIF26A, KIF26B, KIF27, KIF2A, KIF2B, KIF2C, KIF3A, KIF3B, KIF3C, KIF4A, KIF4B, KIF5A, KIF5B, KIF5C, KIF6, KIF9, KIFC1, KIFC2, KIFC3, KITLG, KIZ, KLC1, KLC2, KLC3, KLC4, KLHL1, KLHL2, KLHL21, KLHL22, KLHL3, KLHL4, KLHL41, KLHL42, KLHL5, KNSTRN, KNTC1, KRIT1, KY, LASP1, LATS1, LATS2, LCA5, LCP1, LDB3, LIMA1, LLGL1, LMOD1, LMOD3
11. LRRC26, LRRC49, LRRCC1, LZTS2, MACF1, MAD1L1, MAD2L1, MAD2L1BP, MAD2L2, MAEA, MAK, MAP10, MAP1A, MAP1B, MAP1LC3A, MAP1LC3B, MAP1LC3B2, MAP1LC3C, MAP1S, MAP2, MAP2K1, MAP2K6, MAP3K11, MAP4, MAP6, MAP6D1, MAP7, MAP7D1, MAP7D3, MAP9, MAPK1, MAPRE1, MAPRE2, MAPRE3, MAPT, MARCKS, MARK1, MARVELD1, MAST1, MAST2, MASTL, MCPH1, MEFV, MICAL1, MICAL2, MICAL3, MICALL1, MICALL2, MID1, MID1IP1
12. MID2, MISP, MKKS, MKS1, MMS19, MPHOSPH9, MPLKIP, MPRIP, MSN, MTSS1, MTUS1, MTUS2, MVB12A, MYH9, MYLK, MYO10, MYO15A, MYO18A, MYO19, MYO1E, MYO3A, MYO3B, MYO7A, MYO9B, MYOT, MYZAP, MZT1, MZT2A, MZT2B, NAV1, NDE1, NDEL1, NDRG1, NEB, NEDD1, NEDD9, NEIL1, NEK1, NEK2, NEK6, NEK7, NEK8, NEURL4, NEXN, NF2, NIN, NINL, NME9, NOS3, NOSTRIN
13. NPHP1, NPHP4, NPM1, NR1I3, NSMF, NSUN2, NUBP2, NUDC, NUDCD2, NUMA1, NUP62, NUP85, NUSAP1, ODF2, OFD1, PACSIN2, PAFAH1B1, PALLD, PARD3, PARP3, PARP4, PARVA, PARVB, PARVG, PBXIP1, PCM1, PCNT, PDCD6IP, PDE4D, PDE4DIP, PDLIM1, PDLIM2, PDLIM7, PDXP, PEAK1, PFN1, PFN2, PFN3, PFN4, PGM5, PHF1, PIN4, PKHD1, PKN2, PKP4, PLA2G3, PLEC, PLEK2, PLEKHA7, PLEKHG6
14. PLEKHH2, PLK1, PLK2, PLK3, PLK4, PNP, POC1A, POC1B, POC5, PPL, PPP1R18, PPP1R42, PPP1R9A, PPP1R9B, PPP2CA, PPP2CB, PPP2R2B, PPP4C, PPP4R2, PPP4R3A, PPP4R3B, PRC1, PRKCE, PRPF19, PSKH1, PSRC1, PSTPIP1, PTK2, PTP4A1, PTPN13, PTPN14, PTPN20, PTPN21, PTPN23, PTPN3, PTPN4, PTPN7, PXN, RAB11FIP3, RAB3IP, RAB6C, RABGAP1, RACGAP1, RACK1, RAI14, RANGAP1, RAPH1, RAPSN, RASSF1, RASSF10
15. RASSF3, RASSF5, RASSF7, RBBP6, RCC2, RDX, RELB, RGCC, RGS14, RHOA, RHOF, RIF1, RIGI, RIN1, RIPOR2, RITA1, RMDN1, RMDN2, RMDN3, RND1, RNF19A, ROCK1, ROCK2, RP1, RP1L1, RPGR, RPGRIP1L, RPS7, RSPH4A, RSPH9, RTRAF, RTTN, RUSC1, RUVBL1, S100A12, S100A8, S100A9, SAC3D1, SASS6, SBDS, SCIN, SCLT1, SCYL1, SDCBP, SDCCAG8, SEPTIN1, SEPTIN10, SEPTIN11, SEPTIN12, SEPTIN14
16. SEPTIN2, SEPTIN3, SEPTIN4, SEPTIN5, SEPTIN6, SEPTIN7, SEPTIN8, SEPTIN9, SFI1, SGCA, SGCB, SGCD, SGCE, SGCG, SGCZ, SGO1, SH3KBP1, SHROOM1, SHROOM2, SHROOM3, SHROOM4, SIPA1L1, SIRT2, SKA1, SKA2, SKA3, SLAIN2, SLMAP, SMTN, SNCG, SNTA1, SNTB1, SNTB2, SNTG1, SNTG2, SNX10, SORBS1, SORBS3, SPAG16, SPAG17, SPAG4, SPAG5, SPAG6, SPAST, SPATC1, SPDL1, SPECC1L, SPEF1, SPICE1, SPIRE1
17. SPIRE2, SPMIP6, SPRY2, SPTA1, SPTAN1, SPTB, SPTBN1, SPTBN2, SPTBN4, SPTBN5, SRC, SRCIN1, SSH1, SSH2, SSH3, SSNA1, STARD9, STIM1, STK38L, STMN1, SVIL, SYBU, SYMPK, SYNE1, SYNE2, SYNM, SYNPO, SYNPO2L, TACC1, TACC2, TAOK2, TBCA, TBCB, TBCCD1, TBCE, TBCEL, TCHP, TCP1, TCTN1, TCTN2, TEC, TEK, TEKT1, TEKT2, TEKT3, TEKT4, TEKT5, TENM1, TERF1, TGFB1I1
18. TLK2, TLN1, TLN2, TMEM216, TMEM67, TMOD1, TMOD2, TMOD3, TMOD4, TMSB10, TMSB15A, TMSB15B, TMSB4X, TMSB4Y, TNIK, TNKS, TNKS1BP1, TNS1, TNS4, TOPBP1, TPGS1, TPGS2, TPM1, TPM2, TPM3, TPM4, TPPP, TPPP3, TPR, TPX2, TRADD, TRAF3IP1, TRAF4, TRIB2, TRIM36, TRIM54, TRIM67, TRIM9, TRIOBP, TRIP10, TRIP11, TRIP4, TRIP6, TSKS, TSSK2, TTBK2, TTC19, TTC21B, TTC28, TTC8
19. TTLL1, TTLL11, TTLL3, TTLL4, TTLL5, TTLL6, TTLL7, TTLL8, TTLL9, TUBA1A, TUBA1B, TUBA1C, TUBA3C, TUBA3D, TUBA3E, TUBA4A, TUBA8, TUBAL3, TUBB, TUBB1, TUBB2A, TUBB2B, TUBB3, TUBB4A, TUBB4B, TUBB6, TUBB8, TUBD1, TUBE1, TUBG1, TUBG2, TUBGCP2, TUBGCP3, TUBGCP4, TUBGCP5, TUBGCP6, TWF1, TWF2, UACA, UBR4, UBXN11, UBXN6, UNC119, USH1C, USH1G, USP20, USP33, UTRN, UXT, VASP
20. VCL, VIL1, VRK1, WAS, WASF1, WASF2, WASF3, WASL, WDPCP, WDR1, WDR19, WDR35, WDR47, WDR62, WIPF1, WIPF2, WIPI1, YES1, ZFYVE26, ZNF185, ZW10, ZYX

Category: cytoskeleton